ANO9: pathway-derived functional interactions
Reactome functional interaction network. Organism: Homo sapiens.

- ANO9 acts on [activation] TMPRSS2.
- ANO9 is acted on by [activation] CLCA1, CLCA2, CLCA4.